ALG5 (Homo sapiens): relations recorded in KEGG
The pairs below are inferred automatically from reactions and complexes. Any citations are for those, not for the pair itself.

ALG5 catalyses a step that follows the step catalysed by B3GLCT; B4GALT5; ENTPD3; EXTL3; GBA3; GBGT1; GCNT3; GCNT4; GLA; GXYLT1; GYS2; LFNG; MGAT5B; OGT; PIGB; PIGV; PLOD3; PNPT1; POGLUT1; POMGNT1; TREH.
ALG5 catalyses a step that precedes the step catalysed by AK3; B3GLCT; ENTPD3; ENTPD5; EXTL3; GBA3; GBGT1; GCNT3; GCNT4; GXYLT1; GYS2; LFNG; MGAT5B; NUDT14; OGT; PIGB; PIGV; PLOD3; PNPT1; POGLUT1; POMGNT1.